aprofen
Homo sapiens, Comparative Toxicogenomics Database, MeSH C006615

Aprofen results in decreased activity of protein:
- KCNH2 (PMID 28551711)
